Isopentenyl diphosphate biosynthesis via DXP pathway in Bordetella parapertussis (strain 12822 / ATCC BAA-587 / NCTC 13253)

Class: Isoprenoid biosynthesis

Sub-pathway: isopentenyl diphosphate from 1-deoxy-D-xylulose 5-phosphate
Step 1 of 6: 1-deoxy-D-xylulose 5-phosphate reductoisomerase, gene dxr (BPP1533), UniProt Q7WA54, EC 1.1.1.267
  1-deoxy-D-xylulose 5-phosphate + NADPH + H(+) => 2-C-methyl-D-erythritol 4-phosphate + NADP(+) [RHEA:13717]
  Cofactors: Mg(2+), Mn(2+)
  Function: Catalyzes the NADPH-dependent rearrangement and reduction of 1-deoxy-D-xylulose-5-phosphate (DXP) to 2-C-methyl-D-erythritol 4-phosphate (MEP).
  Evidence for the pathway: by sequence model
Step 2 of 6: 2-C-methyl-D-erythritol 4-phosphate cytidylyltransferase, gene ispD (BPP3366), UniProt Q7W5C9, EC 2.7.7.60
  2-C-methyl-D-erythritol 4-phosphate + CTP + H(+) = 4-CDP-2-C-methyl-D-erythritol + diphosphate [RHEA:13429]
  Function: Catalyzes the formation of 4-diphosphocytidyl-2-C-methyl-D-erythritol from CTP and 2-C-methyl-D-erythritol 4-phosphate (MEP).
  Evidence for the pathway: by sequence model
Step 3 of 6: 4-diphosphocytidyl-2-C-methyl-D-erythritol kinase, gene ispE (BPP0816), UniProt Q7W182, EC 2.7.1.148
  4-CDP-2-C-methyl-D-erythritol + ATP = 4-CDP-2-C-methyl-D-erythritol 2-phosphate + ADP + H(+) [RHEA:18437]
  Function: Catalyzes the phosphorylation of the position 2 hydroxy group of 4-diphosphocytidyl-2C-methyl-D-erythritol.
  Evidence for the pathway: by sequence model
Step 4 of 6: 2-C-methyl-D-erythritol 2,4-cyclodiphosphate synthase, gene ispF (BPP3365), UniProt Q7W5D0, EC 4.6.1.12
  4-CDP-2-C-methyl-D-erythritol 2-phosphate = 2-C-methyl-D-erythritol 2,4-cyclic diphosphate + CMP [RHEA:23864]
  Cofactors: a divalent metal cation
  Evidence for the pathway: by sequence model
Step 5 of 6: 4-hydroxy-3-methylbut-2-en-1-yl diphosphate synthase (flavodoxin), gene ispG (BPP2855), UniProt Q7W6P6, EC 1.17.7.3
  (2E)-4-hydroxy-3-methylbut-2-enyl diphosphate + oxidized [flavodoxin] + H2O + 2 H(+) = 2-C-methyl-D-erythritol 2,4-cyclic diphosphate + reduced [flavodoxin] [RHEA:43604]
  Cofactors: [4Fe-4S] cluster
  Function: Converts 2C-methyl-D-erythritol 2,4-cyclodiphosphate (ME-2,4cPP) into 1-hydroxy-2-methyl-2-(E)-butenyl 4-diphosphate.
  Evidence for the pathway: by sequence model
Step 6 of 6: 4-hydroxy-3-methylbut-2-enyl diphosphate reductase, gene ispH (BPP1852), UniProt Q7W9B4, EC 1.17.7.4
  isopentenyl diphosphate + 2 oxidized [2Fe-2S]-[ferredoxin] + H2O = (2E)-4-hydroxy-3-methylbut-2-enyl diphosphate + 2 reduced [2Fe-2S]-[ferredoxin] + 2 H(+) [RHEA:24488]
  dimethylallyl diphosphate + 2 oxidized [2Fe-2S]-[ferredoxin] + H2O = (2E)-4-hydroxy-3-methylbut-2-enyl diphosphate + 2 reduced [2Fe-2S]-[ferredoxin] + 2 H(+) [RHEA:24825]
  Cofactors: [4Fe-4S] cluster
  Function: Catalyzes the conversion of 1-hydroxy-2-methyl-2-(E)-butenyl 4-diphosphate (HMBPP) into a mixture of isopentenyl diphosphate (IPP) and dimethylallyl diphosphate (DMAPP). Acts in the terminal step of the DOXP/MEP pathway for isoprenoid precursor biosynthesis.
  Evidence for the pathway: by sequence model
